# PhoP regulon

Organism: Salmonella enterica subsp. enterica serovar Typhimurium str. LT2
Source: CollecTF

Activated targets (4):
- mgtA (STM4456), P-type ATPase: site TCTGGTTTATCGTTGGTTTAATT at NC_003197.1:4699379-4699401, ChIP-chip, DNA-array expression analysis, PSSM site search [PMID:20661307 ], PMID 20661307; site TCTGGTTTATCGTTGGTTTAATT at NC_003197.1:4699379-4699401, ChIP-PCR, DNA-array expression analysis, Machine learning prediction, PSSM site search [PMID:15703297 ], PMID 15703297
- mgtC (STM3764), Mg2+ transport protein: site TCATGTTTAAACACGCTTTATTT at NC_003197.1:3965270-3965292, ChIP-chip, DNA-array expression analysis, PSSM site search [PMID:20661307 ], PMID 20661307; site TTCTGTTTAAGTTTGTTTGATAT at NC_003197.1:3965524-3965546, ChIP-chip, DNA-array expression analysis, PSSM site search [PMID:20661307 ], PMID 20661307; site TAATGTTTCCTTATATTTTAAAT at NC_003197.1:3965145-3965167, ChIP-chip, DNA-array expression analysis, PSSM site search [PMID:20661307 ], PMID 20661307; site GTTTAGTGACGTTCTGTTTAAGT at NC_003197.1:3965513-3965535, ChIP-chip, DNA-array expression analysis, PSSM site search [PMID:20661307 ], PMID 20661307; site TCATGTTTAAACACGCTTTATTT at NC_003197.1:3965270-3965292, ChIP-PCR, DNA-array expression analysis, Machine learning prediction, PSSM site search [PMID:15703297 ], PMID 15703297
Operon STM2781 to STM2782
  - mig-14 (STM2782), putative transcription activator: site AAATGTTTAGCTTGTATTTAATG at NC_003197.1:2929499-2929521, ChIP-PCR, DNA-array expression analysis, Machine learning prediction, PSSM site search [PMID:15703297 ], PMID 15703297
Operon STM1244 to STM1246
  - pagC (STM1246), reduced macrophage survival protein: site TATTATTTACGGTGTGTTTAAAC at NC_003197.1:1332208-1332230, ChIP-PCR, DNA-array expression analysis, Machine learning prediction, PSSM site search [PMID:15703297 ], PMID 15703297

Targets with no stated sign (35):
- hilA (STM2876), invasion genes transcription activator: site TCGGGTTTATATGTTTTTAACAT at NC_003197.1:3019686-3019708, ChIP-chip, DNA-array expression analysis, PSSM site search [PMID:20661307 ], PMID 20661307
Operon STM2781 to STM2782
  - virK (STM2781), virK-like protein: site AAATGTTTAGCTTGTATTTAATG at NC_003197.1:2929499-2929521, ChIP-chip, DNA-array expression analysis, PSSM site search [PMID:20661307 ], PMID 20661307
- nmpC (STM1572), new outer membrane protein: site CCTCGTTTAACAATGGTTGAGGA at NC_003197.1:1655118-1655140, ChIP-chip, DNA-array expression analysis, PSSM site search [PMID:20661307 ], PMID 20661307
Operon STM0832 to STM0833
  - ybiF (STM0832), putative permease: site GGCGGTTGAGGGTTCGTTGAAAA at NC_003197.1:899243-899265, ChIP-chip, DNA-array expression analysis, PSSM site search [PMID:20661307 ], PMID 20661307
  - ompX (STM0833), outer membrane protease, receptor for phage OX2
Operon STM1244 to STM1246
  - pagD (STM1244), PhoP regulated: site TATTATTTACGGTGTGTTTAAAC at NC_003197.1:1332208-1332230, ChIP-chip, DNA-array expression analysis, PSSM site search [PMID:20661307 ], PMID 20661307; site CTGTGTTTAGAGAGAATTTACAT at NC_003197.1:1331613-1331635, ChIP-chip, DNA-array expression analysis, PSSM site search [PMID:20661307 ], PMID 20661307
- pagP (STM0628), PhoPQ-activated gene: site CTCTGTTTATAGTTTGTTAAGAT at NC_003197.1:692084-692106, ChIP-chip, DNA-array expression analysis, PSSM site search [PMID:20661307 ], PMID 20661307
- pgtE (STM2395), outer membrane protein E: site TCATGATTATAGATTGCTTATTA at NC_003197.1:2507148-2507170, ChIP-chip, DNA-array expression analysis, PSSM site search [PMID:20661307 ], PMID 20661307
Operon STM1231 to STM1230
  - phoP (STM1231), response regulator in two-component regulatory system with PhoQ: site TCTGGTTTATTAACTGTTTATCC at NC_003197.1:1319420-1319442, ChIP-chip, DNA-array expression analysis, PSSM site search [PMID:20661307 ], PMID 20661307
  - phoQ (STM1230), sensory kinase protein in two-component regulatory system with PhoP
Operon STM2304 to STM2297
  - pmrD (STM2304), polymyxin resistance protein B: site CGCTATTGCCGTTTTGTTTATCC at NC_003197.1:2411623-2411645, ChIP-chip, DNA-array expression analysis, PSSM site search [PMID:20661307 ], PMID 20661307
  - STM2303, putative inner membrane protein
  - STM2302, putative inner membrane protein
  - STM2300, putative cytoplasmic protein
  - yfbG (STM2299), putative transformylase
  - pmrF (STM2298), putative glycosyl transferase
  - yfbE (STM2297), putative DegT/DnrJ/EryC1/StrS family
- rstA (STM1475), response regulator in two-component regulatory system with RstB (OmpR family): site TCTCGTTTAGAAAAGATTTATGG at NC_003197.1:1552073-1552095, ChIP-chip, DNA-array expression analysis, PSSM site search [PMID:20661307 ], PMID 20661307
- slyB (STM1445), putative outer membrane lipoprotein: site CTTCGTTTAAGATTGGTTAATTA at NC_003197.1:1520957-1520979, ChIP-chip, DNA-array expression analysis, PSSM site search [PMID:20661307 ], PMID 20661307
- udg (STM2080), UDP-glucose/GDP-mannose dehydrogenase: site AAATGTTTAAGCCCGGTTTAATA at NC_003197.1:2159329-2159351, ChIP-chip, DNA-array expression analysis, PSSM site search [PMID:20661307 ], PMID 20661307
- ugtL (STM1601), hypothetical protein: site CACGGTTGAGCAACTATTTACTT at NC_003197.1:1691861-1691883, ChIP-chip, DNA-array expression analysis, PSSM site search [PMID:20661307 ], PMID 20661307; site CTAATAATACTTTTAGTTTAACT at NC_003197.1:1691819-1691841, ChIP-chip, DNA-array expression analysis, PSSM site search [PMID:20661307 ], PMID 20661307
- STM2780, pipB-like protein: site CGCCATTGATAAACTGTTTAACA at NC_003197.1:2928256-2928278, ChIP-chip, DNA-array expression analysis, PSSM site search [PMID:20661307 ], PMID 20661307; site CGATGTTGTTAAACAGTTTATCA at NC_003197.1:2928262-2928284, ChIP-chip, DNA-array expression analysis, PSSM site search [PMID:20661307 ], PMID 20661307; site CTTCGTTGCCTTTACGTTTAACT at NC_003197.1:2928299-2928321, ChIP-chip, DNA-array expression analysis, PSSM site search [PMID:20661307 ], PMID 20661307
Operon STM0940 to STM0941
  - ybjX (STM0940), homolog of virK: site GTTTGTTTAGATACGGTTTACTT at NC_003197.1:1018558-1018580, ChIP-chip, DNA-array expression analysis, PSSM site search [PMID:20661307 ], PMID 20661307
  - ybjY (STM0941), hypothetical protein: site TACGGTTTACTTTCTGGTTAAAA at NC_003197.1:1018569-1018591, ChIP-chip, DNA-array expression analysis, PSSM site search [PMID:20661307 ], PMID 20661307; site CTGTATTGACGATTGGTTAATGT at NC_003197.1:1018511-1018533, ChIP-chip, DNA-array expression analysis, PSSM site search [PMID:20661307 ], PMID 20661307
- yobG (STM1840), putative inner membrane protein: site CTACAGTTACTCCTGGTTTAAGT at NC_003197.1:1937109-1937131, ChIP-chip, DNA-array expression analysis, PSSM site search [PMID:20661307 ], PMID 20661307
- yrbL (STM3325), putative cytoplasmic protein: site TTTCGTTTAGGTTTTGTTTAAGT at NC_003197.1:3488109-3488131, ChIP-chip, DNA-array expression analysis, PSSM site search [PMID:20661307 ], PMID 20661307
- hemL (STM0202), aminomutase: site AAATGCGTAAAACTTTCATAACC at NC_003197.1:238551-238573, ChIP-chip, DNA-array expression analysis, PSSM site search [PMID:20661307 ], PMID 20661307
- nagB (STM0684), glucosamine-6-phosphate deaminase: site ATCTGTTTATGGGCGGCGTCGGC at NC_003197.1:744515-744537, ChIP-chip, DNA-array expression analysis, PSSM site search [PMID:20661307 ], PMID 20661307
- proP (STM4290), MFS family low-affinity proline transporter: site ACATATTTAAACCCTGTTAGGGT at NC_003197.1:4530751-4530773, ChIP-chip, DNA-array expression analysis, PSSM site search [PMID:20661307 ], PMID 20661307
- pagK (STM1867), PhoPQ-activated protein: site AACCATTTATAAAATATTTAACT at NC_003197.1:1963055-1963077, ChIP-chip, DNA-array expression analysis, PSSM site search [PMID:20661307 ], PMID 20661307
- pdgL (STM1599), Periplasmic dipeptidase: site TTATTTTAACCATCTGTTTAAGC at NC_003197.1:1690791-1690813, ChIP-chip, DNA-array expression analysis, PSSM site search [PMID:20661307 ], PMID 20661307
Operon STM2870 to STM2874
  - STM2870, putative inner membrane protein: site ATTTATTGAGGAGGCATTGAAGC at NC_003197.1:3014511-3014533, ChIP-chip, DNA-array expression analysis, PSSM site search [PMID:20661307 ], PMID 20661307
  - STM2868, putative cytoplasmic protein
  - prgH (STM2874), cell invasion protein
- yaiB (STM0383), putative cytoplasmic protein: site TGCCGTTACGATATGGTTTAAAT at NC_003197.1:436831-436853, ChIP-chip, DNA-array expression analysis, PSSM site search [PMID:20661307 ], PMID 20661307; site TATTGTTTTTTGATGGTTTATTA at NC_003197.1:436925-436947, ChIP-chip, DNA-array expression analysis, PSSM site search [PMID:20661307 ], PMID 20661307

Regulator gene: P0DM78, response regulator in two-component regulatory system with PhoQ
